EC 3.1.1.7: acetylcholinesterase (BRENDA) (part 3 of 17)

Shi, J.; Tai, K.; McCammon, J.A.; Taylor, P.; Johnson, D.A. Nanosecond dynamics of the mouse acetylcholinesterase Cys69-Cys96 omega loop (2003), J. Biol. Chem., 278, 30905-30911.
Organisms: Mus musculus
Protein: Ache (P21836)
Substrates and products: acetylthiocholine iodide + H2O -> thiocholine iodide + acetate
Inhibitors (-): fasciculin (binds at the mouth of the gorge, decreases the mobility of reporter groups attached to L76C and Y124C, increases the mobility of reporter groups attached to E81C and E84C); huperzine (binds at the base of the active site gorge, has no effect on the mobility of reporter groups attached to L76C and Y124C, increases the mobility of reporter groups attached to E81C and E84C)
Variants: E81C (reporter group 5-((((2-acetyl)amino)ethyl)amino)naphthalene-1-sulfonic acid attached to cysteine); E84C (reporter group 5-((((2-acetyl)amino)ethyl)amino)naphthalene-1-sulfonic acid attached to cysteine); L76C (reporter group 5-((((2-acetyl)amino)ethyl)amino)naphthalene-1-sulfonic acid attached to cysteine); Y124C (reporter group 5-((((2-acetyl)amino)ethyl)amino)naphthalene-1-sulfonic acid attached to cysteine)

Rozengart, E.V.; Basova, N.E.; Suvorov, A.A.; Khovanskikh, A.E. Indophenol chromogenic substrates of cholinesterases of different origin (2002), J. Evol. Biochem. Physiol., 38, 16-23.
Organisms: Homo sapiens, Neptunea eulimata
Substrates and products: 2,6-dichloro-3'-methylindophenylacetate + H2O -> 2,6-dichloro-3'-methylindophenol + acetate [Neptunea eulimata]; 2,6-dichloro-3'-methylindophenylacetate + H2O -> 2,6-dichloro-3'-methylindophenol + acetate (weak substrate) [Homo sapiens]; 2,6-dichlorophenolindophenylacetate + H2O -> 2,6-dichlorophenolindophenol + acetate [Homo sapiens, Neptunea eulimata]; 3',5'-dichloro-2'-methylindophenylacetate + H2O -> 3',5'-dichloro-2'-methylindophenol + acetate (weak substrate) [Homo sapiens]; 3',5'-dichlorophenolindophenylacetate + H2O -> 3',5'-dichlorophenolindophenol + acetate (weak substrate) [Homo sapiens]; acetylcholine + H2O -> choline + acetate [Homo sapiens, Neptunea eulimata]; acetylthiocholine + H2O -> thiocholine + acetate [Homo sapiens]; indophenylacetate + H2O -> indophenol + acetate [Homo sapiens, Neptunea eulimata]
Source tissue: erythrocyte [Homo sapiens]; hemolymph [Neptunea eulimata]

Zhukovskii, Y.G. On establishment of individuality of the cholinesterase enzyme in the studied preparation (2003), J. Evol. Biochem. Physiol., 39, 281-290.
Organisms: Homo sapiens
Substrates and products: acetyl-beta-methylcholine + H2O -> methylcholine + acetate
Inhibitors (-): methylsulfomethylate-O-ethyl-S-2-ethylmercaptoethyl methylthiophosphanate (Gd-42, selective inhibitor for acetylcholine esterase); O-ethyl-S-pentyl methylthiophosphonate (LG-64)
Specific activity: 8 µmol/min/mg
Source tissue: erythrocyte

Brown, M.; Davies, I.M.; Moffat, C.F.; Redshaw, J.; Craft, J.A. Characterization of choline esterases and their tissue and subcellular distribution in mussel (Mytilus edulis) (2003), Mar. Environ. Res., 57, 155-169.
Organisms: Mytilus edulis
Protein: mussel
Substrates and products: acetyl-beta-methyl-thiocholine + H2O -> beta-methyl-thiocholine + acetate; acetylthiocholine + H2O -> thiocholine + acetate (best substrate); butyrylthiocholine + H2O -> thiocholine + butyrate; propionylthiocholine + H2O -> thiocholine + propionate
Inhibitors (-): 1,5-bis(4-allyldimethylammoniumphenyl)-pentan-3-one dibromide (i.e. BW284c51, inhibits to a lesser extent than the vertebrate enzyme); azamethiphos (50% inhibition at 0.1 mM, 80% inhibition after 60 min at 0.003 mM); eserine (90% inhibition of the gill microsomal enzyme after 30 min at 0.005 mM)
Localisation: microsome; mitochondrion
Source tissue: foot; gill

Ruano, M.J.; Sanchez-Martin, M.M.; Alonso, J.M.; Hueso, P. Changes of acetylcholinesterase activity in brain areas and liver of sucrose- and ethanol-fed rats (2000), Neurochem. Res., 25, 461-470.
Organisms: Rattus norvegicus
Protein: male Wistar
Substrates and products: acetylthiocholine + H2O -> thiocholine + acetate
Activators (+): n-butanol (inhibits below 100 mM and activates above 100 mM)
Inhibitors (-): n-butanol (inhibits below 100 mM and activates above 100 mM)
Localisation: membrane; soluble
Source tissue: brain; cerebellum; liver
Temperature optimum: 50-60 °C
Thermal stability: 10-50 °C (membrane-bound enzyme from ethanol- and sucrose-treated rats is more stable at temperatures between 10°C and 50°C than the enzyme from untreated rats); 50 °C (enzyme retains 30-50% activity for 60 min)

Garcia-Ayllon, M.S.; Saez-Valero, J.; Munoz-Delgado, E.; Vidal, C.J. Identification of hybrid cholinesterase forms consisting of acetyl- and butyrylcholinesterase subunits in human glioma (2001), Neuroscience, 107, 199-208.
Organisms: Homo sapiens
Natural substrates and products: acetylcholine + H2O -> choline + acetate
Inhibitors (-): 1,5-bis(4-allyldimethylammoniumphenyl)-pentan-3-one dibromide (i.e. BW284c51)
Source tissue: astrocytoma cell; brain; cerebral cortex; cyst (from astrocytoma); oligodendroglioma cell
Subunits: tetramer (3 types of tetrameres: 1. ChE-I which contains only butyrylcholinesterase, ChE-II which contains acetyl cholinesterase and butyrylcholinesterase and ChE-III which contains only acetylcholinesterase)

Boublik, Y.; Saint-Aguet, P.; Lougarre, A.; Arnaud, M.; Villatte, F.; Estrada-Mondaca, S.; Fournier, D. Acetylcholinesterase engineering for detection of insecticide residues (2002), Protein Eng., 15, 43-50.
Organisms: Drosophila melanogaster
Substrates and products: acetylthiocholine + H2O -> thiocholine + acetate
Inhibitors (-): Carbaryl; malaoxon; omethoate; paraoxon
Variants: D375G (increased sensitivity for malaoxon, omethoate and paraoxon); E69W (increased sensitivity for carbaryl, malaoxon, omethoate and paraoxon); E69Y (increased sensitivity for carbaryl, malaoxon, omethoate and paraoxon); F330I (increased sensitivity for malaoxon, omethoate and paraoxon); F330L (increased sensitivity for malaoxon, omethoate and paraoxon); L328F (increased sensitivity for omethoate and paraoxon); R70V (increased sensitivity for carbaryl and omethoate); V318D (increased sensitivity for carbaryl, malaoxon and paraoxon); W321L (increased sensitivity for carbaryl, malaoxon, omethoate and paraoxon); Y370A (increased sensitivity for carbaryl, malaoxon, omethoate and paraoxon); Y370F (increased sensitivity for carbaryl, malaoxon, omethoate and paraoxon); Y374A (increased sensitivity for carbaryl, malaoxon and paraoxon); Y71D (increased sensitivity for carbaryl, malaoxon, omethoate and paraoxon); Y73Q (increased sensitivity for carbaryl, malaoxon, omethoate and paraoxon)
Cloning: expressed in baculovirus

Kua, J.; Zhang, Y.; Eslami, A.C.; Butler, J.R.; McCammon, J.A. Studying the roles of W86, E202, and Y337 in binding of acetylcholine to acetylcholinesterase using a combined molecular dynamics and multiple docking approach (2003), Protein Sci., 12, 2675-2684.
Organisms: Homo sapiens
Substrates and products: acetylthiocholine + H2O -> thiocholine + acetate
KM: 0.043 mM for acetylthiocholine (E202Q mutant); 0.046 mM for acetylthiocholine (wild-type enzyme); 0.053 mM for acetylthiocholine (Y337F mutant); 0.11 mM for acetylthiocholine (Y337A mutant); 0.276 mM for acetylthiocholine (W68F mutant); 0.66 mM for acetylthiocholine (E202D mutant); 30.64 mM for acetylthiocholine (W68A mutant)
Variants: E202A (results in significant reduction in binding of extended acetylcholine in the catalytically productive orientation); E202D (results in significant reduction in binding of extended acetylcholine in the catalytically productive orientation); E202Q (results in significant reduction in binding of extended acetylcholine in the catalytically productive orientation); W68A (results in significant reduction in binding of extended acetylcholine in the catalytically productive orientation); W68F (results in significant reduction in binding of extended acetylcholine in the catalytically productive orientation); Y337A (results in significant reduction in binding of extended acetylcholine in the catalytically productive orientation); Y337F (results in significant reduction in binding of extended acetylcholine in the catalytically productive orientation)

Kardos, S.A.; Sultatos, L.G. Interactions of the organophosphates paraoxon and methyl paraoxon with mouse brain acetylcholinesterase (2000), Toxicol. Sci., 58, 118-126.
Organisms: Mus musculus
Substrates and products: acetylcholine iodide + H2O -> acetate + choline iodide
Inhibitors (-): methyl paraoxon (reversible binding to a site on acetylcholinesterase distinct from the active site reduces their subsequent capacity to phosphorylate the active site, probably by steric hindrance or allosteric modification of the active site); paraoxon (26% inhibition at 0.0000001 mM, reversible binding to a site on acetylcholinesterase distinct from the active site reduces their subsequent capacity to phosphorylate the active site)
Source tissue: brain

Rosenfeld, C.; Kousba, A.; Sultatos, L.G. Interactions of rat brain acetylcholinesterase with the detergent Triton X-100 and the organophosphate paraoxon (2001), Toxicol. Sci., 63, 208-213.
Organisms: Rattus norvegicus
Substrates and products: acetylcholine iodide + H2O -> acetate + choline iodide
Activators (+): Triton X-100 (1% elevates Vmax without affecting Km)
Inhibitors (-): paraoxon (inhibits)
Source tissue: brain

Dave, K.R.; Syal, A.R.; Katyare, S.S. Tissue cholinesterases. A comparative study of their kinetic properties (2000), Z. Naturforsch. C, 55, 100-108.
Organisms: Homo sapiens, Rattus norvegicus
Substrates and products: acetylthiocholine iodide + H2O -> acetate + thiocholine iodide [Homo sapiens, Rattus norvegicus]
KM: 0.036 mM for acetylthiocholine iodide (pH 8, 37°C, brain, soluble form, component I) [Rattus norvegicus]; 0.05 mM for acetylthiocholine iodide (pH 8, 37°C, brain, membrane-bound form, component I) [Rattus norvegicus]; 0.055 mM for acetylthiocholine iodide (pH 8, 37°C, erythrocyte, membrane-bound form, component I) [Homo sapiens]; 0.063 mM for acetylthiocholine iodide (pH 8, 37°C, erythrocyte, membrane-bound form, component I) [Rattus norvegicus]; 0.26 mM for acetylthiocholine iodide (pH 8, 37°C, erythrocyte, membrane-bound form, component II) [Rattus norvegicus]; 0.3 mM for acetylthiocholine iodide (pH 8, 37°C, brain, soluble form, component II) [Rattus norvegicus]; 0.55 mM for acetylthiocholine iodide (pH 8, 37°C, brain, membrane-bound form, component II) [Rattus norvegicus]; 0.983 mM for acetylthiocholine iodide (pH 8, 37°C, erythrocyte, membrane-bound form, component III) [Homo sapiens]; 1.535 mM for acetylthiocholine iodide (pH 8, 37°C, erythrocyte, membrane-bound form, component III) [Rattus norvegicus]
Localisation: membrane [Homo sapiens, Rattus norvegicus]; soluble [Rattus norvegicus]
Source tissue: brain [Rattus norvegicus]; erythrocyte [Homo sapiens, Rattus norvegicus]

Shaonan, L.; Xianchuan, X.; Guonian, Z.; Yajun, T. Kinetic characters and resistance to inhibition of crude and purified brain acetylcholinesterase of three freshwater fishes by organophosphates (2004), Aquat. Toxicol., 68, 293-299.
Organisms: Carassius auratus auratus, Oncorhynchus mykiss, Pseudorasbora parva
Substrates and products: acetylcholine + H2O -> choline + acetate [Oncorhynchus mykiss, Pseudorasbora parva, Carassius auratus auratus]
Inhibitors (-): Acetylcholine (substrate inhibition above 1 mM) [Carassius auratus auratus, Pseudorasbora parva]; Acetylcholine (substrate inhibition above 1 mM, less pronounced than in Pseudorasbora parva or Carassius auratus auratus) [Oncorhynchus mykiss]; oxidized malathion (50% inhibition at 0.216 mM) [Carassius auratus auratus]; oxidized malathion (50% inhibition at 0.203 mM) [Oncorhynchus mykiss]; oxidized malathion (50% inhibition at 0.248 mM) [Pseudorasbora parva]; oxidized triazophos (50% inhibition at 0.043 mM) [Carassius auratus auratus, Pseudorasbora parva]; oxidized triazophos (50% inhibition at 0.036 mM) [Oncorhynchus mykiss]
KM: 0.11 mM for Acetylcholine (pH 8.1, 30°C) [Pseudorasbora parva]; 0.114 mM for Acetylcholine (pH 8.1, 30°C) [Oncorhynchus mykiss]; 0.12 mM for Acetylcholine (pH 8.1, 30°C) [Carassius auratus auratus]
Specific activity: 187 µmol/min/mg (pH 8.1, 30°C) [Oncorhynchus mykiss]; 224.1 µmol/min/mg (pH 8.1, 30°C) [Carassius auratus auratus]; 236.2 µmol/min/mg (pH 8.1, 30°C) [Pseudorasbora parva]
Source tissue: brain [Oncorhynchus mykiss, Pseudorasbora parva, Carassius auratus auratus]

Frasco, M.F.; Fournier, D.; Carvalho, F.; Guilhermino, L. Cholinesterase from the common prawn (Palaemon serratus) eyes: Catalytic properties and sensitivity to organophosphate and carbamate compounds (2006), Aquat. Toxicol., 77, 412-421.
Organisms: Palaemon serratus
Substrates and products: acetyl-beta-methylthiocholine + H2O -> ? + acetate; acetylthiocholine + H2O -> thiocholine + acetate (preferred substrate); butyrylthiocholine + H2O -> thiocholine + butanoate (product: very bad substrate); propionylthiocholine + H2O -> thiocholine + propionate
Activators (+): acetyl-beta-methylthiocholine (substrate inhibition); acetylthiocholine (substrate activitation at low concentrations, substrate inhibition at high concentrations)
Inhibitors (-): acetylthiocholine (substrate activitation at low concentrations, substrate inhibition at high concentrations); Carbaryl; carbofuran; chlorpyrifos oxon; eserine; malaoxon; bimolecular rate konstant values for several inhibitors; paraoxon ethyl; paraoxon methyl; propoxur; triazophos oxon
Source tissue: eye

Carageorgiou, H.; Tzotzes, V.; Sideris, A.; Zarros, A.; Tsakiris, S. Cadmium effects on brain acetylcholinesterase activity and antioxidant status of adult rats: modulation by zinc, calcium and L-cysteine co-administration (2005), Basic Clin. Pharmacol. Toxicol., 97, 320-324.
Organisms: Rattus norvegicus
Activators (+): Ca2+ (intraperitoneal administration of 1 mg/kg/day for 14 days, increase in enzyme activity by 53%, no change of total antioxidant status); Cd2+ (intraperitoneal administration of 1 mg/kg/day for 14 days, increase in enzyme activity by 46% and decrease of total antioxidant status); L-cysteine (intraperitoneal administration of 7 mg/kg/day for 14 days, increase in enzyme activity by 185% and increase of total antioxidant status. L-cysteine given before a toxic dose of cadmium results in increase of enzyme activity up to 85%, a total antioxidant status similar to the control values, and survival of the treated animals); Zn2+ (intraperitoneal administration of 1 mg/kg/day for 14 days, increase in enzyme activity by 18%, no change of total antioxidant status)
Source tissue: brain

Khalid, A.; Azim, M.K.; Parveen, S.; Atta ur, R.; Choudhary, M.I. Structural basis of acetylcholinesterase inhibition by triterpenoidal alkaloids (2005), Biochem. Biophys. Res. Commun., 331, 1528-1532.
Organisms: Tetronarce californica
Inhibitors (-): buxamine-B (50% inhibition at 0.074 mM, noncompetitive); buxamine-C (50% inhibition at 0.0075 mM, noncompetitive); galanthamine (mixed type inhibition)
Ki: 0.0002 mM for galanthamine; 0.0055 mM for buxamine-C; 0.11 mM for buxamine-B

Kovarik, Z.; Ciban, N.; Radic, Z.; Simeon-Rudolf, V.; Taylor, P. Active site mutant acetylcholinesterase interactions with 2-PAM, HI-6, and DDVP (2006), Biochem. Biophys. Res. Commun., 342, 973-978.
Organisms: Mus musculus
Protein: recombinant enzyme
Inhibitors (-): 2,2-dichlorovinyl dimethyl phosphate (i.e. DDVP, reversible, detailed kinetic analysis); 2-((Z)-(hydroxyimino)methyl)-1-methylpyridinium chloride (i.e. 2-PAM, reversible, detailed kinetic analysis); 4-(aminocarbonyl)-1-(((2-((Z)-(hydroxyimino)methyl)pyridinium-1-yl)methoxy)methyl)pyridinium dichloride (i.e. HI-6, reversible, detailed kinetic analysis)
Ki: 0.046 mM for 4-(aminocarbonyl)-1-(((2-((Z)-(hydroxyimino)methyl)pyridinium-1-yl)methoxy)methyl)pyridinium dichloride (pH 7.0, 25°C, wild-type); 0.087 mM for 4-(aminocarbonyl)-1-(((2-((Z)-(hydroxyimino)methyl)pyridinium-1-yl)methoxy)methyl)pyridinium dichloride (pH 7.0, 25°C, mutant Y337A); 0.11 mM for 4-(aminocarbonyl)-1-(((2-((Z)-(hydroxyimino)methyl)pyridinium-1-yl)methoxy)methyl)pyridinium dichloride (pH 7.0, 25°C, mutant F295L/Y337A); 0.15 mM for 2-((Z)-(hydroxyimino)methyl)-1-methylpyridinium chloride (pH 7.0, 25°C, wild-type); 0.18 mM for 4-(aminocarbonyl)-1-(((2-((Z)-(hydroxyimino)methyl)pyridinium-1-yl)methoxy)methyl)pyridinium dichloride (pH 7.0, 25°C, mutant F297I/Y337A); 0.28 mM for 2-((Z)-(hydroxyimino)methyl)-1-methylpyridinium chloride (pH 7.0, 25°C, mutant Y72N/Y124Q/W286A); 0.36 mM for 4-(aminocarbonyl)-1-(((2-((Z)-(hydroxyimino)methyl)pyridinium-1-yl)methoxy)methyl)pyridinium dichloride (pH 7.0, 25°C, mutant Y72N/Y124Q/W286A); 0.59 mM for 2-((Z)-(hydroxyimino)methyl)-1-methylpyridinium chloride (pH 7.0, 25°C, mutant Y337A); 0.65 mM for 2-((Z)-(hydroxyimino)methyl)-1-methylpyridinium chloride (pH 7.0, 25°C, mutant F295L/Y337A); 1.7 mM for 2-((Z)-(hydroxyimino)methyl)-1-methylpyridinium chloride (pH 7.0, 25°C, mutant F297I/Y337A)
Variants: F295L (analysis of inhibition kinetics for 2-((Z)-(hydroxyimino)methyl)-1-methylpyridinium chloride, 4-(aminocarbonyl)-1-(((2-((Z)-(hydroxyimino)methyl)pyridinium-1-yl)methoxy)methyl)pyridinium dichloride, and 2,2-dichlorovinyl dimethyl phosphate); F297I (analysis of inhibition kinetics for 2-((Z)-(hydroxyimino)methyl)-1-methylpyridinium chloride, 4-(aminocarbonyl)-1-(((2-((Z)-(hydroxyimino)methyl)pyridinium-1-yl)methoxy)methyl)pyridinium dichloride, and 2,2-dichlorovinyl dimethyl phosphate); W286A (analysis of inhibition kinetics for 2-((Z)-(hydroxyimino)methyl)-1-methylpyridinium chloride, 4-(aminocarbonyl)-1-(((2-((Z)-(hydroxyimino)methyl)pyridinium-1-yl)methoxy)methyl)pyridinium dichloride, and 2,2-dichlorovinyl dimethyl phosphate); Y124Q (analysis of inhibition kinetics for 2-((Z)-(hydroxyimino)methyl)-1-methylpyridinium chloride, 4-(aminocarbonyl)-1-(((2-((Z)-(hydroxyimino)methyl)pyridinium-1-yl)methoxy)methyl)pyridinium dichloride, and 2,2-dichlorovinyl dimethyl phosphate); Y337A (analysis of inhibition kinetics for 2-((Z)-(hydroxyimino)methyl)-1-methylpyridinium chloride, 4-(aminocarbonyl)-1-(((2-((Z)-(hydroxyimino)methyl)pyridinium-1-yl)methoxy)methyl)pyridinium dichloride, and 2,2-dichlorovinyl dimethyl phosphate); Y72N (analysis of inhibition kinetics for 2-((Z)-(hydroxyimino)methyl)-1-methylpyridinium chloride, 4-(aminocarbonyl)-1-(((2-((Z)-(hydroxyimino)methyl)pyridinium-1-yl)methoxy)methyl)pyridinium dichloride, and 2,2-dichlorovinyl dimethyl phosphate)

Worek, F.; Thiermann, H.; Szinicz, L.; Eyer, P. Kinetic analysis of interactions between human acetylcholinesterase, structurally different organophosphorus compounds and oximes (2004), Biochem. Pharmacol., 68, 2237-2248.
Organisms: Homo sapiens
Inhibitors (-): (S-(2-diethylamino)isobutyl)methylphosphonothioate (i.e. VR, detailed analysis of inhibition kinetics); butylsarin (detailed analysis of inhibition kinetics); cyclosarin (detailed analysis of inhibition kinetics); diethyltabun (detailed analysis of inhibition kinetics); diisopropylfluorophosphate (detailed analysis of inhibition kinetics); fenamiphos (detailed analysis of inhibition kinetics); methamidophos (detailed analysis of inhibition kinetics); O-ethyl S-(2-(diisopropylamino)ethyl) methylphosphonothioate (i.e. VX, detailed analysis of inhibition kinetics); paraoxon-ethyl (detailed analysis of inhibition kinetics); paraoxon-methyl (detailed analysis of inhibition kinetics); sarin (detailed analysis of inhibition kinetics); soman (detailed analysis of inhibition kinetics); Tabun (detailed analysis of inhibition kinetics)
Source tissue: erythrocyte

Kaplan, D.; Barak, D.; Ordentlich, A.; Kronman, C.; Velan, B.; Shafferman, A. Is aromaticity essential for trapping the catalytic histidine 447 in human acetylcholinesterase? (2004), Biochemistry, 43, 3129-3136.
Organisms: Homo sapiens
Substrates and products: acetylthiocholine + H2O -> acetate + thiocholine
Inhibitors (-): diisopropyl phosphorofluoridate; soman
KM: 0.05 mM for acetylthiocholine (pH 8.0, 27°C, mutant F295Y); 0.13 mM for acetylthiocholine (pH 8.0, 27°C, mutant F295A); 0.13 mM for acetylthiocholine (pH 8.0, 27°C, mutant F295M); 0.15 mM for acetylthiocholine (pH 8.0, 27°C, wild-type); 0.2 mM for acetylthiocholine (pH 8.0, 27°C, mutant F295L); 0.22 mM for acetylthiocholine (pH 8.0, 27°C, mutant F295M/F338A); 0.24 mM for acetylthiocholine (pH 8.0, 27°C, mutant F338A); 0.3 mM for acetylthiocholine (pH 8.0, 27°C, mutant F295L/F338A); 0.3 mM for acetylthiocholine (pH 8.0, 27°C, mutant F295W/F338A); 0.8 mM for acetylthiocholine (pH 8.0, 27°C, mutant F295Y/F338A); 1 mM for acetylthiocholine (pH 8.0, 27°C, mutant F295N/F338A); 1.2 mM for acetylthiocholine (pH 8.0, 27°C, mutant F295R/F338A); 1.7 mM for acetylthiocholine (pH 8.0, 27°C, mutant F295V/F338A); 3 mM for acetylthiocholine (pH 8.0, 27°C, mutant F295Q/F338A); 3.4 mM for acetylthiocholine (pH 8.0, 27°C, mutant F295R); 4.1 mM for acetylthiocholine (pH 8.0, 27°C, mutant F295D); 4.9 mM for acetylthiocholine (pH 8.0, 27°C, mutant F295A/F338A); 5 mM for acetylthiocholine (pH 8.0, 27°C, mutant F295I/F338A); 5.2 mM for acetylthiocholine (pH 8.0, 27°C, mutant F295S/F338A); 5.7 mM for acetylthiocholine (pH 8.0, 27°C, mutant F295D/F338A); 14 mM for acetylthiocholine (pH 8.0, 27°C, mutant F295T/F338A)
Variants: F295A (KM-value similar to wild-type); F295A/F338A (strong increase in Km-value, strong decrease in kcat-value); F295D (strong increase in Km-value, strong decrease in kcat-value); F295D/F338A (strong increase in Km-value, strong decrease in kcat-value); F295I/F338A (strong increase in Km-value, strong decrease in kcat-value); F295L (30% increase in Km-value); F295L/F338A (2fold increase in Km-value, strong decrease in kcat-value); F295M (KM-value similar to wild-type); F295M/F338A (70% increase in Km-value, 75% decrease in kcat-value); F295N/F338A (6fold increase in Km-value, strong decrease in kcat-value); F295Q/F338A (strong increase in Km-value, strong decrease in kcat-value); F295R (strong increase in Km-value, strong decrease in kcat-value); F295R/F338A (8fold increase in Km-value, strong decrease in kcat-value); F295S/F338A (strong increase in Km-value, strong decrease in kcat-value); F295T/F338A (strong increase in Km-value, strong decrease in kcat-value); F295V/F338A (12fold increase in Km-value, strong decrease in kcat-value); F295W/F338A (2fold increase in Km-value, strong decrease in kcat-value); F295Y (60% decrease in Km-value); F295Y/F338A (6fold increase in Km-value, strong decrease in kcat-value); F338A (80% increase in Km-value, 50% decrease in kcat-value)

Ekstrom, F.; Akfur, C.; Tunemalm, A.K.; Lundberg, S. Structural changes of phenylalanine 338 and histidine 447 revealed by the crystal structures of tabun-inhibited murine acetylcholinesterase (2006), Biochemistry, 45, 74-81.
Organisms: Mus musculus
Protein: Ache (P21836)
Crystal structure: in complex with tabun, prior and after intramolecular dealkylation or deamidation reaction caused by tabun and called aging. Nonaged tabun conjugate induces a structural change at H447 that uncouples the catalytic triad. In aged tabun conjugate, side chains of H447 and F338 are reversed to the conformation of the apo structure of enzyme

Stojan, J.; Golicnik, M.; Fournier, D. Rational polynomial equation as an unbiased approach for the kinetic studies of Drosophila melanogaster acetylcholinesterase reaction mechanism (2004), Biochim. Biophys. Acta, 1703, 53-61.
Organisms: Drosophila melanogaster
Protein: recombinant enzyme, wild-type and truncated mutants
Reaction and mechanism: acetylcholine + H2O = choline + acetate (mathematical modelling of mechanism)
Variants: soluble truncated enzyme mutants, mathematical modelling of reaction mechanism; W279L (mathematical modelling of reaction mechanism)

Shcharbin, D.; Jokiel, M.; Klajnert, B.; Bryszewska, M. Effect of dendrimers on pure acetylcholinesterase activity and structure (2006), Bioelectrochemistry, 68, 56-59.
Organisms: Electrophorus electricus
Protein: commercial preparation
Substrates and products: acetylthiocholine + H2O -> thiocholine + acetate
Inhibitors (-): polyamidoamine dendrimer PAMAM G3.5 (0.1 mM, 75% residual activity due to changes in enzyme conformation); polyamidoamine dendrimer PAMAM G4 (0.1 mM, 40% residual activity due to changes in enzyme conformation); polyamidoamine dendrimer PAMAM-OH G4 (0.1 mM, 85% residual activity due to changes in enzyme conformation)

Darvesh, S.; McDonald, R.S.; Penwell, A.; Conrad, S.; Darvesh, K.V.; Mataija, D.; Gomez, G.; Caines, A.; Walsh, R.; Martin, E. Structure-activity relationships for inhibition of human cholinesterases by alkyl amide phenothiazine derivatives (2004), Bioorg. Med. Chem., 13, 211-222.
Organisms: Homo sapiens
Inhibitors (-): 10-(2,2-dimethylpropanoyl)-10H-phenothiazine (relative potency EC 3.1.1.8 to EC3.1.1.7 is 4.7); 10-(chloroacetyl)-10H-phenothiazine (relative potency EC 3.1.1.8 to EC3.1.1.7 is 7.3); 10-(cyclobutylcarbonyl)-10H-phenothiazine (relative potency EC 3.1.1.8 to EC3.1.1.7 is 11.6); 10-(cyclopropylcarbonyl)-10H-phenothiazine (relative potency EC 3.1.1.8 to EC3.1.1.7 is 1.9); 10-(methoxyacetyl)-10H-phenothiazine (relative potency EC 3.1.1.8 to EC3.1.1.7 is 0.8); 10-acetyl-10H-phenothiazine (relative potency EC 3.1.1.8 to EC3.1.1.7 is 1.1); 10-butyryl-10H-phenothiazine (relative potency EC 3.1.1.8 to EC3.1.1.7 is 1.9); 10-isobutyryl-10H-phenothiazine (relative potency EC 3.1.1.8 to EC3.1.1.7 is 2.7); 10-propionyl-10H-phenothiazine (relative potency EC 3.1.1.8 to EC3.1.1.7 is 1.8)
Ki: 0.0241 mM for 10-(methoxyacetyl)-10H-phenothiazine (pH 8.0, 23°C); 0.0295 mM for 10-(2,2-dimethylpropanoyl)-10H-phenothiazine (pH 8.0, 23°C); 0.0304 mM for 10-butyryl-10H-phenothiazine (pH 8.0, 23°C); 0.0362 mM for 10-isobutyryl-10H-phenothiazine (pH 8.0, 23°C); 0.0389 mM for 10-acetyl-10H-phenothiazine (pH 8.0, 23°C); 0.0448 mM for 10-(cyclopropylcarbonyl)-10H-phenothiazine (pH 8.0, 23°C); 0.0467 mM for 10-propionyl-10H-phenothiazine (pH 8.0, 23°C); 0.0556 mM for 10-(cyclobutylcarbonyl)-10H-phenothiazine (pH 8.0, 23°C); 0.0798 mM for 10-(chloroacetyl)-10H-phenothiazine (pH 8.0, 23°C)

Barteri, M.; Pala, A.; Rotella, S. Structural and kinetic effects of mobile phone microwaves on acetylcholinesterase activity (2005), Biophys. Chem., 113, 245-253.
Organisms: Electrophorus electricus
Protein: commercial preparation
Substrates and products: acetylthiocholine + H2O -> thiocholine + acetate
Inhibitors (-): inhibition of enzyme activity after exposure to cellular phone irradiation for more than 10 min. Irradiation induces formation of a enzyme hydrogel from the assembly of highly hydrated protein molecules
KM: 0.084 mM for acetylthiocholine (25°C, pH 8.0, untreated preparation); 1.372 mM for acetylthiocholine (25°C, pH 8.0, preparation exposed to cellular phone irradiation for 20 min)

Zhan, C.G.; Gao, D. Catalytic mechanism and energy barriers for butyrylcholinesterase-catalyzed hydrolysis of cocaine (2005), Biophys. J., 89, 3863-3872.
Organisms: Electrophorus electricus
Inhibitors (-): amlodipine; amlodipine besylate (reversible mixed-type inhibition); chlordiazepoxide HCl (reversible mixed-type inhibition); diazepam (reversible mixed-type inhibition); hydralazine HCl (reversible mixed-type inhibition); lovastatin (reversible mixed-type inhibition); nifedipine (reversible mixed-type inhibition); simvastatin (reversible mixed-type inhibition)
Ki: 0.00019 mM for amlodipine; 0.0018 mM for simvastatin; 0.0027 mM for lovastatin; 0.004 mM for nifedipine; 0.007 mM for hydralazine HCl; 0.013 mM for diazepam; 0.05 mM for chlordiazepoxide HCl
Source tissue: serum

Kim, H.K.; Kim, M.; Kim, S.; Kim, M; Chung, J.H. Effects of green tea polyphenol on cognitive and acetylcholinesterase activities (2004), Biosci. Biotechnol. Biochem., 68, 1977-1979.
Organisms: Mus musculus
Protein: treated with scopolamine
Inhibitors (-): tea polyphenol (up to 60% inhibition of enzyme)
Source tissue: brain
Application: medicine (chronic administration of tea polyphenol significantly reverses scopolamine-induced retention deficits in both step-through passive avoidance and spontaneous alternation behavioural tasks. Additionally, tea polyphenol inhibits enzyme activity and may be useful in treatment of Alzheimers disease)

Klichkhanov, N.K.; Meilanov, I.S. Effect of hypothermia on kinetic characteristics of acetylcholine esterase in rat erythrocyte membranes (2004), Bull. Exp. Biol. Med., 138, 47-49.
Organisms: Rattus norvegicus
Protein: whole-body hypothermia increases the degree of substrate inhibition of enzyme, its maximum rate and its Km-value
Localisation: membrane
Source tissue: erythrocyte
Application: medicine (whole-body hypothermia increases the degree of substrate inhibition of enzyme, its maximum rate and its Km-value)

Martinez-Moreno, P.; Nieto-Ceron, S.; Torres-Lanzas, J.; Ruiz-Espejo, F.; Tovar-Zapata, I.; Martinez-Hernandez, P.; Rodriguez-Lopez, J.N.; Vidal, C.J.; Cabezas-Herrera, J. Cholinesterase activity of human lung tumours varies according to their histological classification (2006), Carcinogenesis, 27, 429-436.
Organisms: Homo sapiens
Source tissue: carcinoma cell non-small lung carcinoma; lung non-small lung carcinoma
Application: medicine analysis of lung carcinoma cells and their adjacent tissues for enzyme activity. Both cholinesterase EC 3.1.1.7 and EC 3.1.1.8 activity drop in adenocarcinoma and in squamous cell carcinoma

BRENDA reference 664578
Organisms: Homo sapiens
Protein: R-isoform, expression in Nicotiana benthamiana, or commercial preparation
Substrates and products: acetylthiocholine + H2O -> thiocholine + acetate
Inhibitors (-): 1,5-bis(allyldimethylammoniumphenyl)pentan-3-one dibromide; neostigmine; paraoxon
KM: 0.15 mM for acetylthiocholine (expressed in Nicotiana benthamiana); 0.21 mM for acetylthiocholine (commercial preparation)
Specific activity: 38-41 µmol/min/mg
Purification: R-isoform, expressed in Nicotiana benthamiana
Application: synthesis (production of human enzyme by expression in Nicotiana benthamiana with C-terminal SEKDEL endoplasmic retention signal, purified protein is kinetically undistinguishable from commercially available enzyme)

Molochkina, E.M.; Zorina, O.M.; Fatkullina, L.D.; Goloschapov, A.N.; Burlakova, E.B. H2O2 modifies membrane structure and activity of acetylcholinesterase (2005), Chem. Biol. Interact., 157-158, 401-404.
Organisms: Homo sapiens
Inhibitors (-): H2O2 (soluble isoform, 0.006 mM, 2.5fold increase in Km-value, at 0.6 mM, complete inhibition. Membrane isoform, activation at small concentrations, inhibition at higher concentrations, but also depending on substrate concentration)
Localisation: membrane; soluble
Source tissue: erythrocyte

Muralidharan, M.; Soreq, H.; Mor, T.S. Characterizing pea acetylcholinesterase (2005), Chem. Biol. Interact., 157-158, 406-407.
Organisms: Pisum sativum
Substrates and products: acetylthiocholine + H2O -> thiocholine + acetate; butyrylthiocholine + H2O -> butyrate + thiocholine
Inhibitors (-): BW 284C51 (50% inhibition at 0.0063 mM); no substrate inhibition; neostigmine (50% inhibition at 0.56 nM)
KM: 0.3 mM for acetylthiocholine; 4.7 mM for butyrylthiocholine
Source tissue: root
Purification: partial, solubilization by chaotropic salt

Schopfer, L.M.; Voelker, T.; Bartels, C.F.; Thompson, C.M.; Lockridge, O. Reaction kinetics of biotinylated organophosphorus toxicant, FP-biotin, with human acetylcholinesterase and human butyrylcholinesterase (2005), Chem. Res. Toxicol., 18, 747-754.
Organisms: Homo sapiens
Inhibitors (-): diazoxon (second order rate constant for inhibition is 420000 per M and min); FP-biotin (i.e. 10-(fluoroethoxyphosphinyl)-N-(biotinamidopentyl)decanamide, second order rate constant for inhibition is 18000000 per M and min); comparison of reaction rates with human acetylcholinesterase EC 3.1.1.7 and butyrylcholinesterase EC 3.1.1.8 for several organophosphate inhibitors